Left side:
- heptanal: CHEBI:34787; formula C7H14O, charge 0; SMILES CCCCCCC=O
- NAD(+) [NAD(1−)]: CHEBI:57540; formula C21H26N7O14P2, charge -1; SMILES NC(=O)c1ccc[n+]([C@@H]2O[C@H](COP(=O)([O-])OP(=O)([O-])OC[C@H]3O[C@@H](n4cnc5c(N)ncnc54)[C@H](O)[C@@H]3O)[C@@H](O)[C@H]2O)c1
- H2O [water]: CHEBI:15377; formula H2O, charge 0; SMILES O
Right side:
- heptanoate: CHEBI:32362; formula C7H13O2, charge -1; SMILES CCCCCCC(=O)[O-]
- NADH [NADH(2−)]: CHEBI:57945; formula C21H27N7O14P2, charge -2; SMILES NC(=O)C1=CN([C@@H]2O[C@H](COP(=O)([O-])OP(=O)([O-])OC[C@H]3O[C@@H](n4cnc5c(N)ncnc54)[C@H](O)[C@@H]3O)[C@@H](O)[C@H]2O)C=CC1
- 2 x H(+) [hydron]: CHEBI:15378; formula H, charge 1; SMILES [H+]
Reaction SMILES (left to right): CCCCCCC=O.NC(=O)C1=CC=C[N+]([C@@H]2O[C@H](COP(=O)([O-])OP(=O)([O-])OC[C@H]3O[C@@H](N4C=NC5=C4N=CN=C5N)[C@H](O)[C@@H]3O)[C@@H](O)[C@H]2O)=C1.[H]O[H]>>CCCCCCC(=O)[O-].NC(=O)C1=CN([C@@H]2O[C@H](COP(=O)([O-])OP(=O)([O-])OC[C@H]3O[C@@H](N4C=NC5=C4N=CN=C5N)[C@H](O)[C@@H]3O)[C@@H](O)[C@H]2O)C=CC1.[H+].[H+]
Status: approved, chemically balanced.

Enzymes curated in Swiss-Prot (20 proteins, 12 organisms):
- Homo sapiens (Human): ALDH1A1, Aldehyde dehydrogenase 1A1 (P00352; physiological direction left-to-right; experimental; PMID:36966166); ALDH3A1, Aldehyde dehydrogenase 3A1 (P30838; physiological direction left-to-right; experimental; PMID:36966166); ALDH3A2, Aldehyde dehydrogenase family 3 member A2 (P51648; experimental; PMID:18035827)
- Bos taurus (Bovine): ALDH3A1, Aldehyde dehydrogenase 3A1 (P30907; physiological direction left-to-right; by similarity); ALDH1A1, Aldehyde dehydrogenase 1A1 (P48644; physiological direction left-to-right; by similarity)
- Canis lupus familiaris (Dog) (Canis familiaris): ALDH3A1, Aldehyde dehydrogenase 3A1 (A3RF36; physiological direction left-to-right; by similarity)
- Equus caballus (Horse): ALDH1A1, Aldehyde dehydrogenase 1A1 (P15437; physiological direction left-to-right; by similarity)
- Gallus gallus (Chicken): ALDH1A1, Aldehyde dehydrogenase 1A1 (P27463; physiological direction left-to-right; by similarity)
- Macaca fascicularis (Crab-eating macaque) (Cynomolgus monkey): ALDH3A2, Aldehyde dehydrogenase family 3 member A2 (Q60HH8; by similarity); ALDH1A1, Aldehyde dehydrogenase 1A1 (Q8HYE4; physiological direction left-to-right; by similarity)
- Mesocricetus auratus (Golden hamster): ALDH1A1, Aldehyde dehydrogenase 1A1 (P86886; physiological direction left-to-right; by similarity)
- Mus musculus (Mouse): Aldh1a1, Aldehyde dehydrogenase 1A1 (P24549; physiological direction left-to-right; by similarity); Aldh3a1, Aldehyde dehydrogenase 3A1 (P47739; physiological direction left-to-right; by similarity); Aldh3a2, Aldehyde dehydrogenase family 3 member A2 (P47740; by similarity)
- Oryctolagus cuniculus (Rabbit): ALDH1A1, Aldehyde dehydrogenase 1A1 (Q8MI17; physiological direction left-to-right; by similarity)
- Ovis aries (Sheep): ALDH1A1, Aldehyde dehydrogenase 1A1 (P51977; physiological direction left-to-right; by similarity)
- Pongo abelii (Sumatran orangutan) (Pongo pygmaeus abelii): ALDH3A2, Aldehyde dehydrogenase family 3 member A2 (Q5RF60; by similarity)
- Rattus norvegicus (Rat): Aldh3a1, Aldehyde dehydrogenase 3A1 (P11883; physiological direction left-to-right; by similarity); Aldh3a2, Aldehyde dehydrogenase family 3 member A2 (P30839; by similarity); Aldh1a1, Aldehyde dehydrogenase 1A1 (P51647; physiological direction left-to-right; by similarity)

Literature: PMID:18035827

These participants make up RHEA:44108: heptanal + NAD(+) + H2O = heptanoate + NADH + 2 H(+)
Gene Ontology function: GO:0052814 medium-chain fatty aldehyde dehydrogenase (NAD+) activity
Specific form of: a medium-chain fatty aldehyde + NAD(+) + H2O = a medium-chain fatty acid + NADH + 2 H(+) (RHEA:69763)
